Protein kinase A catalytic subunit

Organism: Homo sapiens

Subunits:
cAMP-dependent protein kinase catalytic subunit alpha (PRKACA, UniProt P17612), EC 2.7.11.11. Phosphorylates a large number of substrates in the cytoplasm and the nucleus
cAMP-dependent protein kinase catalytic subunit gamma (PRKACG, UniProt P22612), EC 2.7.11.11. Phosphorylates a large number of substrates in the cytoplasm and the nucleus
cAMP-dependent protein kinase catalytic subunit beta (PRKACB, UniProt P22694), EC 2.7.11.11. Mediates cAMP-dependent signaling triggered by receptor binding to GPCRs. PKA activation regulates diverse cellular processes such as cell proliferation, the cell cycle, differentiation and regulation of microtubule dynamics, chromatin condensation and decondensation, nuclear envelope disassembly and reassembly, as well as regulation of intracellular transport mechanisms and ion flux. Regulates the abundance of compartmentalized pools of its regulatory subunits through phosphorylation of PJA2 which binds and ubiquitinates these subunits, leading to their subsequent proteolysis (PubMed:12420224, PubMed:21423175). Phosphorylates GPKOW which regulates its ability to bind RNA (PubMed:21880142).

Reactions it takes part in:
Protein kinase A + 4 cAMP <=> 2 Protein kinase A regulatory subunit + 2 Protein kinase A catalytic subunit